Organism: Arabidopsis thaliana
Source: PlantGSEA

Genes (21):
CDF1, AT1G64620, HCA2, DOF4.7, OBP1, AT1G26790, AT1G47655, DOF2, AT4G00940, AT5G65590, AT3G52440, OBP4, OBP3, OBP2, AT1G21340, AT1G69570, AT5G66940, AT5G02460, DOF1, AT2G28810, CDF2

Putative targets of CandidateB by  German et al. Global identification of microRNA–target RNA pairs by parallel analysis of RNA ends. Nature Biotechnology 26:941-946.

Gene list: GERMAN_CANDIDATEB
MicroRNAs (miRNAs) are important regulatory molecules in most eukaryotes and identification of their target mRNAs is essential for their functional analysis. Whereas conventional methods rely on computational prediction and subsequent experimental validation of target RNAs, we directly sequenced >28,000,000 signatures from the 5' ends of polyadenylated products of miRNA-mediated mRNA decay, isolated from inflorescence tissue of Arabidopsis thaliana, to discover novel miRNA¨Ctarget RNA pairs. Within the set of 27,000 transcripts included in the 8,000,000 nonredundant signatures, several previously predicted but nonvalidated targets of miRNAs were found. Like validated targets, most showed a single abundant signature at the miRNA cleavage site, particularly in libraries from a mutant deficient in the 5'-to-3' exonuclease AtXRN4. Although miRNAs in Arabidopsis have been extensively investigated, working in reverse from the cleaved targets resulted in the identification and validation of novel miRNAs. This versatile approach will affect the study of other aspects of RNA processing beyond miRNA¨Ctarget RNA pairs.
Authors: Liming Lai and Xijin Ge
Collection: miRNA
